# T-box(Asp) regulon

Organism: Lactobacillus plantarum WCFS1
Source: RegPrecise 3
Regulator type: RNA regulatory element
Size: 2 genes in 1 operons
Method: comparative genomics reconstruction; positions are relative to the first gene's start codon

Regulated operons:
Operon hisS-aspS
  Element: CAATCGACCGCAGAG... at -238 (score 48)
  hisS (lp_1981): Histidyl-tRNA synthetase (EC 6.1.1.21)
  aspS (lp_1980): Aspartyl-tRNA synthetase (EC 6.1.1.12)

Biological process: Amino acid metabolism
Effector: Asp-tRNA
Regulator family: RF00230
Regulog: T-box(Asp) - Lactobacillaceae
